Caption: Graphic abstract. In this figure, it shows that apoptosis occurred when the HUVECs were subjected to sodium palmitate, κ-OR stimulation with U50,488H significantly attenuated this apoptosis via PI3K/Akt/eNOS signaling pathway. κ-OR, κ-opioid receptor; U50,488H, a selectiveκ-OR agonist; nor-BNI, a selective κ-OR antagonist; LY-294002, an inhibitor of PI3K; MK-2206-2HCl, an inhibitor of Akt; L-NAME, an inhibitor of eNOS; NO, nitric oxide; Caspase 3 and BAX are apoptosis proteins, Bcl-2 is an anti-apoptosis protein
Paper: κ-Opioid receptor stimulation reduces palmitate-induced apoptosis via Akt/eNOS signaling pathway. Yan Cui, et al. Lipids Health Dis. 2019;18:52. PMC6376663, Fig. 5
Pathway figure: Graphic abstract
